Beta-oxidation of unsaturated fatty acids
Organism: Rattus norvegicus. WikiPathways WP418.
Classified as: fatty acid beta degradation pathway

Beta-oxidation pathway of unsaturated fatty acids, starting with linoleoyl-CoA.

Steps of the pathway (the order is not curated; it follows the arrows of the diagram):
1. Linoleoyl-CoA leads to cis,cis-3,6-Dodecadienoyl-CoA
2. Linoleoyl-CoA leads to Acetyl-CoA
3. cis,cis-3,6-Dodecadienoyl-CoA leads to trans,cis-Lauro-2,6-dienoyl-CoA
4. trans,cis-Lauro-2,6-dienoyl-CoA leads to 4-cis-decenoyl-CoA
5. trans,cis-Lauro-2,6-dienoyl-CoA leads to Acetyl-CoA
6. 4-cis-decenoyl-CoA leads to 2-trans-4-cis-decadienoyl-CoA
7. 2-trans-4-cis-decadienoyl-CoA leads to 3-trans-decenoyl-CoA
8. 3-trans-decenoyl-CoA leads to trans-dec-2-enoyl-CoA
9. trans-dec-2-enoyl-CoA leads to See Beta Oxidation 2 MAPP (dashed line)

Also drawn, without a connecting line: Acadl; Hadha; Hadhb; Dci (Eci1); Acadm; Decr1

Gene products (6): Acadl, Hadha, Acadm, Eci1, Hadhb, Decr1

Small molecules: cis,cis-3,6-Dodecadienoyl-CoA (Chemspider 4293043), Linoleoyl-CoA (CHEBI:15530), 2-trans-4-cis-decadienoyl-CoA (Chemspider 570869), 4-cis-decenoyl-CoA (HMDB0002145), trans-dec-2-enoyl-CoA (CHEBI:10723), Acetyl-CoA (CHEBI:15351), 3-trans-decenoyl-CoA (CHEBI:29126), trans,cis-Lauro-2,6-dienoyl-CoA (CHEBI:28387)